Novclobiocin 105 (cpd09215) in ModelSEED biochemistry

formula C28H29ClNO10, charge -1, mass 574.0; SMILES CC(C)=CCc1cc(C(=O)Nc2c([O-])c3ccc(O[C@@H]4OC(C)(C)[C@H](O)[C@@H](O)[C@H]4O)c(Cl)c3oc2=O)ccc1O; InChIKey PVBGAGFRLSUWAK-CXTNQITHSA-M

Synonyms: 4''-O-demethylclorobiocin; novclobiocin 112

KEGG C12472; MetaCyc CPD-25612

Formed in:
- Chlorobiocic acid + dTDP-5-dimethyl-L-lyxose => H+ + dTDP + Novclobiocin 105 (rxn04589)
Consumed in:
- S-Adenosyl-L-methionine + Novclobiocin 105 <=> S-Adenosyl-homocysteine + H+ + Novclobiocin 104 (rxn04590)
- S-Adenosyl-L-methionine + Novclobiocin 105 <=> S-Adenosyl-homocysteine + H+ + Descarbamoylnovobiocin (rxn58905)